Text mining of the figure suggests these Homo sapiens genes: HBEGF, LPA, EGFR, LYN
Text mining of the figure suggests these Mus musculus genes: Hbegf, Egfr, Lyn

Caption: Ligation of LPA to its G-protein-coupled receptors induces phosphorylation of EGF-R through PKCδ, Lyn kinase, MMP, and pro-HB-EGF pathway. PLD2 and PKCζ are involved in LPA-induced transactivation of EGF-R; however, the relationship between PLD2 and PKCδ or between PKCζ and Lyn kinase are unclear. Erk1/2 and C/EBPβ are downstream targets of EGF-R transactivation, which regulate cell proliferation and gene expression.
Paper: Lysophosphatidic Acid Signaling in Airway Epithelium: Role in Airway Inflammation and Remodeling. Yutong Zhao, et al. Cell Signal. ;21(3):367-377. PMC2660380, F3
Pathway figure: Lysophosphatidic Acid Signaling in Airway Epithelium: Role in Airway Inflammation and Remodeling
